Core transcriptional networks in Williams syndrome: IGF1-PI3K-AKT-mTOR, MAPK and actin signaling at the synapse echo autism
Core transcriptional networks in Williams syndrome: IGF1-PI3K-AKT-mTOR, MAPK and actin signaling at the synapse echo autism. Li Dai, et al. Hum Mol Genet. 2021 Mar 15;30(6):411-429. PMC8101356, F6

PPI network of DEGs implicates three core networks disturbed in WS; 100 genes (nodes) and 137 direct PPI (edges) from HPRD (release 9) are among the 673 DEGs in WS (FDR < 0.2) plus WS deleted genes and two seed proteins (SRF and GRB2) known to directly interact with two WS genes (GTF2I and LAT2). We used SAGA () to query this PPI graph against the KEGG Human pathways database. Node color is scaled by differential expression (scale bar in lower right corner from moderated t statistic between −12.4 and 6.5, from blue to red) and node border is colored by KEGG pathways: purple = MAPK signaling pathway (hsa04010), yellow = regulation of actin cytoskeleton (hsa04810) and green = insulin signaling pathway (hsa04910). Three WS region genes retrieved in this network (GTF2I, LIMK1 and LAT2) are shown with white node labels.

Text mining of the figure suggests these Homo sapiens genes: KLF12, TCF4, KAT2B, ALPI, UBA3, CR2, RELA, CHD3, NUMB, ITGAX, MAVS, CDC42, APLP2, CD4, LTA, LAT2, IGF1, AKT2, ITGAL, NPPA, BCL2L11
